A glycan

## Properties
- Mass: 848.8 (Cer)
- Composition: (Gal)1 (GalNAc)1 (Glc)1 (Neu5Gc8Me)1 (Cer)1

Name of this glycan: (Gal)1 (GalNAc)1 (Glc)1 (Neu5Gc8Me)1 (Cer)1
KEGG glycan G07854

## Cross-references
- CCSD
- GlyTouCan: G17878XM
- JCGGDB: JCGG-STR027386
